# LldR regulon

Organism: Escherichia coli K-12 MG1655
Source: RegulonDB 14.5
Regulator type: transcription factor
Targets: 11 genes (8 activated, 0 repressed, 3 both)
Site symmetry: inverted-repeat
Sequences: binding site in capitals, flanks in lower case

LldR, formerly named "lactate regulator", is a transcription factor that controls expression of genes involved in transport and catabolism of L-lactate . This regulator has a dual function and is positively and negatively autoregulated. In the absence of L-lactate and under anaerobic conditions, this regulator repressed the transcription of the lldPRD operon . In this repression system, LldR binds to two operators and probably leads to repressor DNA looping . Expression of this regulator is also stimulated in presence of L-lactate, and this inductor promotes a conformational change that probably destabilizes the DNA loop, promoting the transcription open complex . On the another hand, the transcription of lldR is also induced upon biofilm formation compared to planktonic growth in both exponential and stationary phases. An lctR mutant is impaired in biofilm formation .

Regulated transcription units and genes:
- fadE: fadE, acyl-CoA dehydrogenase
    activator when bound to S-lactate, site atatcatcacAAGTGGTCAGACCTCCTacaagtaagg at -30.0 from the first gene; weak evidence (automated inference based on sequence pattern discovery; high-throughput genomic selex-chip evidence; electrophoretic mobility shift assay with purified protein evidence; quantitative reverse transcription polymerase chain reaction evidence). PMID 37219924
    activator when bound to S-lactate, site aagtacgggcAGGTGCTATGACCAGGActttttgacc at -156.0 from the first gene; weak evidence (automated inference based on sequence pattern discovery; high-throughput genomic selex-chip evidence; electrophoretic mobility shift assay with purified protein evidence; quantitative reverse transcription polymerase chain reaction evidence). PMID 37219924
- fadL: fadL, long-chain fatty acid outer membrane channel / bacteriophage T2 receptor
    activator when bound to S-lactate, site gcaacattccAGCTGGTCCGACCTATActctcgccac at -118.0 from the first gene; weak evidence (automated inference based on sequence pattern discovery; high-throughput genomic selex-chip evidence; quantitative reverse transcription polymerase chain reaction evidence; high-throughput dna affinity purification (dap) sequencing). PMID 37219924, 34824476
    activator when bound to S-lactate, site atactctcgcCACTGGTCTGATTTCTAagatgtacct at -94.0 from the first gene; weak evidence (automated inference based on sequence pattern discovery; high-throughput genomic selex-chip evidence; quantitative reverse transcription polymerase chain reaction evidence; high-throughput dna affinity purification (dap) sequencing). PMID 37219924, 34824476
- lpxP: lpxP, palmitoleoyl acyltransferase
    activator when bound to S-lactate, site ttgtcgtacaTGATGGCCCAACCAATTgagtgtaccg at -73.0 from the first gene; weak evidence (automated inference based on sequence pattern discovery; manually curated inference based on sequence pattern discovery; high-throughput genomic selex-chip evidence; quantitative reverse transcription polymerase chain reaction evidence; high-throughput dna affinity purification (dap) sequencing). PMID 37219924, 34824476
- yfdY: yfdY, DUF2545 domain-containing protein YfdY
    activator when bound to S-lactate, site cggtacactcAATTGGTTGGGCCATCAtgtacgacaa at -280.0 from the first gene; weak evidence (automated inference based on sequence pattern discovery; manually curated inference based on sequence pattern discovery; high-throughput genomic selex-chip evidence; quantitative reverse transcription polymerase chain reaction evidence; high-throughput dna affinity purification (dap) sequencing). PMID 37219924, 34824476
- glcD: glcD, glycolate dehydrogenase, predicted FAD-linked subunit
    activator when bound to S-lactate, site gctggaaaaaAAATGGTCTGACCGGTAgctaaagaga at -111.0 from the first gene; weak evidence (manually curated inference based on sequence pattern discovery; high-throughput genomic selex-chip evidence; electrophoretic mobility shift assay with purified protein evidence; quantitative reverse transcription polymerase chain reaction evidence). PMID 37219924
    activator when bound to S-lactate, site ggacctcgtgCACAGGTAGGACCAATTtttctgttct at -228.0 from the first gene; weak evidence (automated inference based on sequence pattern discovery; high-throughput genomic selex-chip evidence; electrophoretic mobility shift assay with purified protein evidence; quantitative reverse transcription polymerase chain reaction evidence; high-throughput dna affinity purification (dap) sequencing). PMID 37219924, 34824476
- yhcO: yhcO, putative barnase inhibitor
    activator when bound to S-lactate, site ttagccaaacCTTTGGTCTGGCGAAAGataaggtacg at 79.0 from the first gene; weak evidence (manually curated inference based on sequence pattern discovery; high-throughput genomic selex-chip evidence; electrophoretic mobility shift assay with purified protein evidence; quantitative reverse transcription polymerase chain reaction evidence). PMID 37219924
    activator when bound to S-lactate, site atgaacgatgTCCTGCCGCTACCACTTgagattgaat at 144.0 from the first gene; weak evidence (manually curated inference based on sequence pattern discovery; high-throughput genomic selex-chip evidence; electrophoretic mobility shift assay with purified protein evidence; quantitative reverse transcription polymerase chain reaction evidence). PMID 37219924
- gadY: gadY, small regulatory RNA GadY
    activator when bound to S-lactate, site aaactgccagATTTGGTAGGACCAAAAtttatccaca at -146.0 from the first gene; weak evidence (automated inference based on sequence pattern discovery; manually curated inference based on sequence pattern discovery; high-throughput genomic selex-chip evidence; electrophoretic mobility shift assay with purified protein evidence; northern blot for expression pattern analysis evidence; quantitative reverse transcription polymerase chain reaction evidence; high-throughput dna affinity purification (dap) sequencing). PMID 37219924, 34824476
- gadW: gadW, DNA-binding transcriptional dual regulator GadW
    activator when bound to S-lactate, site agggaattttTACGGCACTGACCGTTCtgcggaagga at -398.0 from the first gene; weak evidence (manually curated inference based on sequence pattern discovery; high-throughput genomic selex-chip evidence; electrophoretic mobility shift assay with purified protein evidence; northern blot for expression pattern analysis evidence; quantitative reverse transcription polymerase chain reaction evidence). PMID 37219924
    activator when bound to S-lactate, site tgtggataaaTTTTGGTCCTACCAAATctggcagttt at -100.0 from the first gene; weak evidence (automated inference based on sequence pattern discovery; manually curated inference based on sequence pattern discovery; high-throughput genomic selex-chip evidence; electrophoretic mobility shift assay with purified protein evidence; northern blot for expression pattern analysis evidence; quantitative reverse transcription polymerase chain reaction evidence; high-throughput dna affinity purification (dap) sequencing). PMID 37219924, 34824476
- lldPRD (promoter lldPp, sigma70): lldP, lactate/glycolate:H+ symporter LldP; lldR, DNA-binding transcriptional dual regulator LldR; lldD, L-lactate dehydrogenase
    repressor, site ccctacacaaCACAATTGGCAGTGCCACTTTTAcacaacgtgt at 30.0 from the transcription start; confirmed evidence (automated inference based on similarity to consensus sequences; binding of purified proteins; site mutation; manually curated inference based on sequence pattern discovery; high-throughput genomic selex-chip evidence; electrophoretic mobility shift assay with purified protein evidence; a person inferred or reviewed a computer inference of sequence function based on similarity to a consensus sequence.; gene expression analysis; northern blot for expression pattern analysis evidence; quantitative reverse transcription polymerase chain reaction evidence). PMID 18263722, 37219924, 8892825
    activator when bound to S-lactate, site ctccccccacAAGAATTGGCCCTACCAATTCTTcgcttatctg at -97.0 from the transcription start; confirmed evidence (automated inference based on similarity to consensus sequences; binding of purified proteins; site mutation; manually curated inference based on sequence pattern discovery; high-throughput genomic selex-chip evidence; electrophoretic mobility shift assay with purified protein evidence; gene expression analysis; northern blot for expression pattern analysis evidence; reverse transcription polymerase chain reaction evidence; high-throughput dna affinity purification (dap) sequencing). PMID 18263722, 37219924, 34824476
    repressor, site ctccccccacAAGAATTGGCCCTACCAATTCTTcgcttatctg at -97.0 from the transcription start; confirmed evidence (automated inference based on similarity to consensus sequences; binding of purified proteins; site mutation; manually curated inference based on sequence pattern discovery; high-throughput genomic selex-chip evidence; electrophoretic mobility shift assay with purified protein evidence; gene expression analysis; northern blot for expression pattern analysis evidence; reverse transcription polymerase chain reaction evidence; high-throughput dna affinity purification (dap) sequencing). PMID 18263722, 37219924, 34824476

Encoded by: lldR
Also called: Lct; LldR; LctR
Active forms: LldR, DNA-binding transcriptional dual regulator LldR-S-lactate
Effectors that activate it: (S)-lactate
Effectors bound in the interactions listed: S-lactate
